Pathway: N(7)-methylguanine-tRNA biosynthesis
Organism: Streptococcus suis (strain 98HAH33)

Class: tRNA modification

Member: tRNA (guanine-N(7)-)-methyltransferase, gene trmB (SSU98_1853), UniProt A4W3S2, EC 2.1.1.33
  guanosine(46) in tRNA + S-adenosyl-L-methionine = N(7)-methylguanosine(46) in tRNA + S-adenosyl-L-homocysteine [RHEA:42708]
  Function: Catalyzes the formation of N(7)-methylguanine at position 46 (m7G46) in tRNA.
  Evidence for the pathway: by sequence model
